# NrdR regulon

Organism: Bifidobacterium animalis subsp. lactis AD011
Source: RegPrecise 3
Regulator type: Transcription factor
Regulation mode: repressor
Size: 6 genes in 2 operons
Method: comparative genomics reconstruction; positions are relative to the first gene's start codon

Regulated operons:
- nrdH-nrdI-nrdE-nrdF. Sites: ACACTAGATGTAGTGG at -88 (score 5.4); ACACAAGGTATTGTTT at -56 (score 3.7). Genes: nrdH (BLA_0313): Glutaredoxin-like protein NrdH, required for reduction of Ribonucleotide reductase class Ib; nrdI (BLA_0312): Ribonucleotide reduction protein NrdI; nrdE (BLA_0311): Ribonucleotide reductase of class Ib (aerobic), alpha subunit (EC 1.17.4.1); nrdF (BLA_0310): Ribonucleotide reductase of class Ib (aerobic), beta subunit (EC 1.17.4.1).
- nrdD-nrdG. Sites: GCACAACATGTTGGTC at -151 (score 4.2); GTACTACATCTAGTGT at -119 (score 4.9). Genes: nrdD (BLA_0521): Ribonucleotide reductase of class III (anaerobic), large subunit (EC 1.17.4.2); nrdG (BLA_0520): Ribonucleotide reductase of class III (anaerobic), activating protein (EC 1.97.1.4).

Biological process: Deoxyribonucleotide biosynthesis
Effector: Deoxyribonucleotides
Regulator family: NrdR
Regulator locus tag: BLA_0788
Regulog: NrdR - Bifidobacteriaceae
